superpathway of nicotinate degradation

Source: MetaCyc pathway diagram

Processes:
1. NADP+ + nicotinate + H2O => 6-hydroxynicotinate + NADPH + H+
   catalysed by: nicotinate hydroxylase (NdhF, NdhS, NdhL, NdhM)
2. H2O + nicotinate + 2 an oxidized cytochrome => 2 a reduced cytochrome + 6-hydroxynicotinate + 2 H+
   catalysed by: nicotinate dehydrogenase (cytochrome) [membrane] (inhibited by Ag+ [membrane], p-chloromercuribenzoate [membrane], Cu2+ [membrane], N-ethylmaleimide [membrane], Hg2+ [membrane]); nicotinate dehydrogenase (cytochrome) (NicA, NicB)
3. nicotinate + A + H2O => A(H2) + 6-hydroxynicotinate
   catalysed by: nicotinate dehydrogenase (needs or is activated by Mo2+, FAD) (inhibited by o-phenanthroline, atabrine, 2,2'-dipyridyl, cyanate)
4. 6-hydroxynicotinate + 2 H+ + 2 a reduced ferredoxin [iron-sulfur] cluster => 6-oxo-1,4,5,6-tetrahydronicotinate + 2 an oxidized ferredoxin [iron-sulfur] cluster
   catalysed by: Hnr (inhibited by o-phenanthroline, 2,2'-dipyridyl)
5. 6-oxo-1,4,5,6-tetrahydronicotinate + 2 H2O => ammonium + (S)-2-formylglutarate
   catalysed by: Ena
6. NADH + (S)-2-formylglutarate + H+ => NAD+ + (S)-2-hydroxymethylglutarate
   catalysed by: Hgd
7. (S)-2-hydroxymethylglutarate => H2O + 2-methyleneglutarate
8. 2-methyleneglutarate => (R)-3-methylitaconate
   catalysed by: Mgm (needs or is activated by adenosylcobalamin) (inhibited by (E)-glutaconate, citrate, itaconate, iodoacetamide, (S)-malate, succinate, mesaconate)
9. (R)-3-methylitaconate => dimethylmaleate
   catalysed by: Mii (inhibited by iodoacetate, p-chloromercuriphenylsulfonate, GSSG, iodoacetamide)
10. dimethylmaleate + H2O <=> (2R,3S)-2,3-dimethylmalate
   catalysed by: dimethylmaleate hydratase (DmdB, DmdA) (needs or is activated by Fe2+) (inhibited by N-ethylmaleimide, 5,5'-dithio-bis-2-nitrobenzoate)
11. (2R,3S)-2,3-dimethylmalate => pyruvate + propanoate
   catalysed by: Dml (needs or is activated by Mg2+) (inhibited by propionic anhydride, cystamine, iodoacetate, EDTA)
12. NADH + 6-hydroxynicotinate + 2 H+ + O2 => NAD+ + H2O + CO2 + 2,5-dihydroxypyridine
   catalysed by: 6-hydroxynicotinate 3-monooxygenase [membrane] (needs or is activated by FAD [membrane]) (inhibited by Cu2+ [membrane], silver sulfate(aq) [membrane], 5,5'-dithio-bis-2-nitrobenzoate [membrane], p-chloromercuribenzoate [membrane], Hg2+ [membrane], nicotinate [membrane]); NicC
13. O2 + 2,5-dihydroxypyridine => N-formylmaleamate + H+
   catalysed by: VppE; NicX (needs or is activated by Fe2+); NicX; 2,5-dihydroxypyridine dioxygenase (needs or is activated by Fe2+) (inhibited by hydrogen peroxide, 2,2'-dipyridyl, p-chloromercuribenzoate, cyanate, N-ethylmaleimide, EDTA, o-phenanthroline)
14. H2O + N-formylmaleamate => maleamate + H+ + formate
   catalysed by: NicD; VppF
15. 6-hydroxynicotinate + H2O + O2 => hydrogen peroxide + 2,6-dihydroxynicotinate
   catalysed by: 6-hydroxynicotinate dehydrogenase (needs or is activated by Mo2+, FAD) (inhibited by 2,2'-dipyridyl, atabrine, o-phenanthroline, cyanate)
16. H2O + 2,6-dihydroxynicotinate + O2 => CO2 + formate + maleamate + H+
17. H2O + maleamate => maleate + ammonium
   catalysed by: NicF; VppG
18. maleate <=> fumarate
   catalysed by: MaiA; NicE; VppH; MaiA (inhibited by bromoacetate, deoxycholate)

Identifier: PWY-5062
